Curated chemical-gene interactions, Comparative Toxicogenomics Database
Organism: Homo sapiens

The compound results in decreased activity of protein:
- VKORC1, VKORC1L1 (PMID 29581108)

Interactions in context:
- the compound inhibits the reaction [VKORC1 protein results in increased reduction of Vitamin K 1] (PMID 29581108)
- the compound inhibits the reaction [VKORC1 protein results in increased reduction of vitamin K1 oxide] (PMID 29581108)
- the compound inhibits the reaction [VKORC1L1 protein results in increased reduction of Vitamin K 1] (PMID 29581108)
- the compound inhibits the reaction [VKORC1L1 protein results in increased reduction of vitamin K1 oxide] (PMID 29581108)

Compound: fluindione (MeSH C017673)
